Regulog: FixK - Caulobacterales
Species: Caulobacterales
Database: RegPrecise 3
Biological process: Oxidative stress response; Nitrogen fixation
Effector: Oxygen
Regulator family: CRP
Regulator type: Transcription factor
Regulation mode: activator (repressor)
Genomes: Caulobacter crescentus CB15 (14 genes); Caulobacter sp. K31 (23 genes); Phenylobacterium zucineum HLK1 (10 genes); Caulobacter segnis ATCC 21756 (23 genes)
Most common sites: GCCGTGAGGGATATGAAGGC, GCCTTGATCGGGCTCAAATC, GCCTTGATCCGGATCAAGGA, TCCTTGATCCGGATCAAGGC, GCCTTGACCTGGCTCAAACG, GCTTTGATGCGTGTCAAAGC

Regulated gene orthologs, most conserved first:
- ccoN (Cytochrome c oxidase subunit CcoN (EC 1.9.3.1)): 4 of 4 genomes (CC1401, Caul_2437, PHZ_c2814, Cseg_1883)
- fixK (Nitrogen fixation and oxygen response transcriptional regulator FixK, Crp family): 4 of 4 genomes (CC0752, Caul_0629, PHZ_c2798, Cseg_3612)
- ctaC (Cytochrome c oxidase polypeptide II (EC 1.9.3.1)): 3 of 4 genomes (CC3407, Caul_4506, Cseg_0283)
- ctaD (Cytochrome c oxidase polypeptide I (EC 1.9.3.1)): 3 of 4 genomes (CC3406, Caul_4505, Cseg_0284)
- ctaB (Heme O synthase, protoheme IX farnesyltransferase (EC 2.5.1.-) COX10-CtaB): 3 of 4 genomes (CC3405, Caul_4504, Cseg_0285)
- ctaX (Hypothetical protein in cta-cyo gene cluster): 3 of 4 genomes (CC3404, Caul_4503, Cseg_0286)
- ctaG (Cytochrome oxidase biogenesis protein Cox11-CtaG, copper delivery to Cox1): 3 of 4 genomes (CC3403, Caul_4502, Cseg_0287)
- ctaE (Cytochrome c oxidase polypeptide III (EC 1.9.3.1)): 3 of 4 genomes (CC3402, Caul_4501, Cseg_0288)
- cydA (Cytochrome d ubiquinol oxidase subunit I (EC 1.10.3.-)): 3 of 4 genomes (CC0762, Caul_0634, Cseg_3605)
- cydB (Cytochrome d ubiquinol oxidase subunit II (EC 1.10.3.-)): 3 of 4 genomes (CC0763, Caul_0635, Cseg_3604)
- cydD (ATP-binding/permease protein CydD): 3 of 4 genomes (CC0761, Caul_0633, Cseg_3606)
- cydC (ATP-binding/permease protein CydC): 3 of 4 genomes (CC0760, Caul_0632, Cseg_3607)
- fixL (Two-component oxygen-sensor histidine kinase FixL): 3 of 4 genomes (CC0759, Caul_0631, Cseg_3609)
- fixJ (Nitrogen fixation and oxygen response transcriptional regulator FixJ, LuxR family): 3 of 4 genomes (CC0758, Caul_0630, Cseg_3610)
- hemN (Coproporphyrinogen III oxidase, oxygen-independent (EC 1.3.99.22)): 3 of 4 genomes (Caul_3872, PHZ_c2806, Cseg_1891)
- ccoO (Cytochrome c oxidase subunit CcoO (EC 1.9.3.1)): 3 of 4 genomes (Caul_2438, PHZ_c2813, Cseg_1884)
- ccoQ (Cytochrome c oxidase subunit CcoQ (EC 1.9.3.1)): 3 of 4 genomes (Caul_2439, PHZ_c2812, Cseg_1885)
- ccoP (Cytochrome c oxidase subunit CcoP (EC 1.9.3.1)): 3 of 4 genomes (Caul_2440, PHZ_c2811, Cseg_1886)
- ccoG (Type cbb3 cytochrome oxidase biogenesis protein CcoG, involved in Cu oxidation): 3 of 4 genomes (Caul_2441, PHZ_c2810, Cseg_1887)
- ccoH (Type cbb3 cytochrome oxidase biogenesis protein CcoH): 3 of 4 genomes (Caul_2442, PHZ_c2809, Cseg_1888)
- ccoI (Type cbb3 cytochrome oxidase biogenesis protein CcoI; Copper-translocating P-type ATPase (EC 3.6.3.4)): 3 of 4 genomes (Caul_2443, PHZ_c2808, Cseg_1889)
- ccoS (Type cbb3 cytochrome oxidase biogenesis protein CcoS, involved in heme b insertion): 3 of 4 genomes (Caul_2444, PHZ_c2807, Cseg_1890)
- cydX (CydX protein, presumably involved in maturation of CydAB complex): 2 of 4 genomes (Caul_0636, Cseg_3603)
